Ortholog: glutaredoxin-dependent peroxiredoxin
KEGG ortholog K24140
Symbol: PRXII
EC: 1.11.1.25

Genes in model organisms
- Arabidopsis thaliana (thale cress): AT1G60740, TPX2, TPX1, AT1G65990
- Oryza sativa japonica (Japanese rice): PRXIIC
